Inhibition, Fatty Acid Beta Oxidation leads to Increase, cytosolic fatty acid
Key event relationship 1692, AOP-Wiki
Upstream event: Inhibition, Fatty Acid Beta Oxidation
Downstream event: Increase, cytosolic fatty acid

Part of:
- Inhibition of fatty acid beta oxidation leading to nonalcoholic steatohepatitis (NASH) (AOP 213)